AJUBA (Homo sapiens): relations recorded in Comparative Toxicogenomics Database
This database curates links between chemicals and genes. Its gene-to-gene pairs are inferred by rule, often only because both genes are linked to the same chemical, so the cited papers may not show a direct effect.

AJUBA has its expression controlled by NOG [PMID 27188386].
AJUBA is affected by (-)-epigallocatechin 3-gallate [PMID 22079256]; 14-Deoxy-11,12-didehydroandrographolide [PMID 22101062]; 2,3,7,8-tetrachlorodibenzodioxine [PMID 20106945, 21215274, 29704546, 34747641]; 3,4-dichloroaniline [PMID 24172598]; 4-phenylbutyric acid [PMID 14583596]; CGP 52608 [PMID 28238834]; CH-223191 [PMID 29704546]; Copper [PMID 20971185]; Enterolactone [PMID 19167446]; FR900359 [PMID 37730182]; N(alpha)-methyl-L-tryptophan [PMID 31054353]; Rosiglitazone [PMID 20847119]; S-(1,2-dichlorovinyl)-L-cysteine [PMID 35811015]; Silver [PMID 28959546]; aflatoxin B1 [PMID 20106945]; aristolochic acid A [PMID 33212167]; benzo[a]pyrene [PMID 26238291]; bisphenol A [PMID 30903817]; cadmium atom [PMID 24376830]; caffeine [PMID 35688186]; carbamazepine [PMID 25979313]; cisplatin [PMID 27392435]; cobalt dichloride [PMID 19320972]; copper(II) oxide [PMID 22077320]; copper(II) sulfate [PMID 19549813].
AJUBA is affected by coumarin [PMID 35688186]; coumestrol [PMID 19167446]; cyclosporin A [PMID 20106945, 25562108]; deoxynivalenol [PMID 33890134]; diuron [PMID 24172598]; dorsomorphin [PMID 27188386]; entinostat [PMID 26272509, 27188386]; ethyl methanesulfonate [PMID 23649840]; formaldehyde [PMID 23649840]; glycidyl methacrylate [PMID 36641056]; hydrogen peroxide [PMID 20044591]; lead(0) [PMID 28903495]; lipopolysaccharide [PMID 35811015]; methyl methanesulfonate [PMID 23649840]; methylmercury chloride [PMID 28001369]; paracetamol [PMID 21420995, 22230336]; phenobarbital [PMID 19159669]; pioglitazone [PMID 20847119]; potassium chromate [PMID 22079256]; quercetin [PMID 35688186]; silicon dioxide [PMID 25895662]; tert-butyl hydroperoxide [PMID 20847119]; testosterone [PMID 33359661]; trichostatin A [PMID 24935251, 26272509, 27188386]; troglitazone [PMID 20847119].
AJUBA is affected by urethane [PMID 28818685]; valproic acid [PMID 23179753, 24383497, 24935251, 25979313, 26272509, 27188386 and 1 more].
AJUBA is in a complex with RORA.